Pathway figure: Curcumin: Modulator of Key Molecular Signaling Pathways in Hormone-Independent Breast Cancer
Paper: Curcumin: Modulator of Key Molecular Signaling Pathways in Hormone-Independent Breast Cancer. Reyhaneh Farghadani, et al. Cancers (Basel). 2021 Jul;13(14):3427. PMC8307022, F1
Text mining of the figure suggests these Homo sapiens genes: GSK3B, CTNNB1, PTEN, TSC2, TSC1
Text mining of the figure suggests these Mus musculus genes: Gsk3b, Ctnnb1, Pten, Tsc2, Tsc1

Caption: The modulatory effect of curcumin on the PI3K/Akt/mTOR pathway. Curcumin inhibits the PAM signaling pathway through the regulation of its key components. Curcumin downregulates IKKβ, AKT, GSK3β, and HER2 expression, which may facilitate the inhibition of cellular growth, invasion, and metastasis in hormone receptor negative breast cancer. Cur: curcumin, PI3K: phosphatidylinositol-3-kinase, AKT(PKB): protein kinase B, mTORC1: mammalian target of rapamycin complex 1, IKKβ: IκB kinase β, PTEN: phosphatase and tensin homolog, TSC: tuberous sclerosis complex, RTK: receptor tyrosine kinase, GSK3β: glycogen synthase kinase-3β, TFs: transcription factors.
